Methionine Sulfoximine
Rattus norvegicus, Comparative Toxicogenomics Database, MeSH D008717

Methionine Sulfoximine results in increased expression of protein:
- Gfap (PMID 2565645)

Methionine Sulfoximine results in decreased activity of protein:
- Glul (PMID 19619585)

Interactions in context:
- [Methionine Sulfoximine results in decreased activity of GLUL protein] which results in increased abundance of Ammonia (PMID 19619585)

Effects on cell and tissue processes:
- Methionine Sulfoximine results in increased cell death, in Cell Line, Tumor (PMID 16037693)
- Methionine Sulfoximine results in decreased excitatory postsynaptic potential, in Hippocampus (PMID 17715355)
